# NFKB1 (nuclear factor kappa B subunit 1) (part 2 of 2)

Organism: Homo sapiens
Source: OmniPath curated transcription factor targets

Targets, with the resources that list them, continued:
- IL2: CollecTRI, CytReg, DoRothEA, DoRothEA-A, ExTRI, KEGG, PAZAR, RegNetwork, TFactS, TRED, TRRUST; PMID 11035116, 11145913, 12027419, 15079071, 15477007, 1604322, 1707162, 17491020 and 18 more
- IL20RB: ENCODE-distal
- IL21: CollecTRI, DoRothEA, TRRUST; PMID 19617351
- IL21R: DoRothEA, ENCODE-distal, ENCODE-proximal, ReMap
- IL23A: CollecTRI, CytReg, DoRothEA, ExTRI, KEGG, TRRUST; PMID 17182554, 17569750, 17707233, 17982049, 18375954, 19592489, 19624579, 20228197 and 1 more
- IL23R: ENCODE-distal
- IL2RA: CollecTRI, DoRothEA, ExTRI, KEGG, NTNU.Curated, RegNetwork, TFactS, TRED, TRRUST; PMID 11781710, 1777483, 7636248, 8029023, 8455627, 9135552
- IL4: CollecTRI, CytReg, DoRothEA, ExTRI, KEGG, RegNetwork, TFactS, TRED, TRRUST; PMID 12516545, 14688382, 7807002, 8083467, 8135784, 8524816
- IL4I1: ENCODE-distal, ENCODE-proximal
- IL6: CollecTRI, CytReg, DoRothEA, ExTRI, GEREDB, KEGG, ReMap, RegNetwork, TFactS, TRED, TRRUST; PMID 10329846, 10469356, 10569191, 10823821, 10903137, 10963848, 10975857, 11035101 and 63 more
- INPP1: ENCODE-distal
- IRAG2: ENCODE-distal
- IRF1: ARACNe-GTEx, CollecTRI, DoRothEA, ENCODE-proximal, FANTOM4, GEREDB, Pavlidis2021, RegNetwork, TFactS, TRED, TRRUST; PMID 12077266, 12595462, 17274000, 18694960
- IRF2: ENCODE-distal, ENCODE-proximal
- IRF4: CollecTRI, DoRothEA, ExTRI, HOCOMOCO, ReMap, RegNetwork, TRED, TRRUST; PMID 12218129, 16272311, 17018379
- IRF5 (interferon regulatory factor 5): DoRothEA, ENCODE-proximal, ReMap
- IRF7 (interferon regulatory factor 7): CollecTRI, DoRothEA, DoRothEA-A, FANTOM4, HTRI, HTRIdb, TFactS, TRRUST; PMID 11877397, 15265881, 16982926
- ISCU: ENCODE-proximal
- ISL1: ENCODE-distal
- ITGAL: ENCODE-distal
- ITGAX: CollecTRI, DoRothEA, ENCODE-distal, TRRUST; PMID 7678251
- ITGB4: ENCODE-distal
- JUNB: CollecTRI, DoRothEA, ENCODE-proximal, RegNetwork, TRED, TRRUST; PMID 17018379
- JUP (junction plakoglobin): ENCODE-distal
- KDM2A: ARACNe-GTEx, CollecTRI, DoRothEA, ReMap, TRRUST; PMID 20080798
- KLC3: ENCODE-distal
- KLF6: ENCODE-distal
- KLK10: ENCODE-distal
- KLK11: ENCODE-distal
- KLK3: CollecTRI, DoRothEA, DoRothEA-A, RegNetwork, SIGNOR, TFactS, TRED, TRRUST; PMID 11909978, 15517885
- KLK5: ENCODE-distal
- KLK6: ENCODE-distal
- KLK7: ENCODE-distal
- KLK8: ENCODE-distal
- KLK9: ENCODE-distal
- KRT1: ENCODE-distal
- KRT13 (keratin 13): ENCODE-distal
- KRT14: ENCODE-distal
- KRT15: ENCODE-distal
- KRT16: ENCODE-distal
- KRT17: ENCODE-distal
- KRT19: ENCODE-distal
- KRT222: ENCODE-distal
- KRT31: ENCODE-distal
- KRT5: ENCODE-distal
- KRT6A: ENCODE-distal
- KRT6C (keratin 6C): ENCODE-distal
- KRT75 (keratin 75): ENCODE-distal
- KRT80: ENCODE-distal
- KRTDAP: ENCODE-distal
- KSR1 (kinase suppressor of ras 1): DoRothEA, ENCODE-proximal, ReMap
- LAD1 (ladinin 1): ENCODE-distal
- LAMA3: ENCODE-distal
- LAMC2: ENCODE-distal
- LAPTM5: ENCODE-proximal
- LAT: ENCODE-distal
- LCN2: CollecTRI, DoRothEA, KEGG, TRRUST; PMID 15536164, 19707556, 20220144, 24391115
- LCP1: ARACNe-GTEx, DoRothEA, ENCODE-distal, ENCODE-proximal, ReMap
- LGALS7B: ENCODE-distal
- LILRB1: ENCODE-distal
- LIMK2: ENCODE-distal
- LINC01465: ENCODE-proximal
- LIPE: CollecTRI, DoRothEA, TRRUST; PMID 17272828
- LPL: CollecTRI, DoRothEA, HOCOMOCO, TRRUST; PMID 20200316
- LPXN: ENCODE-proximal
- LSP1: ENCODE-proximal
- LSR: ENCODE-distal
- LTA: CollecTRI, DoRothEA, ENCODE-proximal, ExTRI, GEREDB, KEGG, RegNetwork, TRED; PMID 18990758, 19126379, 2104232
- LTB: CollecTRI, CytReg, DoRothEA, ENCODE-proximal, ExTRI, RegNetwork, TRED; PMID 22742857, 8786306
- LTC4S: CollecTRI, DoRothEA, TRRUST; PMID 12574384
- LY86: ENCODE-distal
- LYPD3 (LY6/PLAUR domain containing 3): ENCODE-distal
- LYPD5: ENCODE-distal
- MADCAM1: CollecTRI, DoRothEA, RegNetwork, TRED, TRRUST; PMID 15483224
- MAML2: ENCODE-proximal
- MAP3K5: ENCODE-distal
- MAP3K8: CollecTRI, DoRothEA, ENCODE-proximal, ExTRI, RegNetwork, TRED; PMID 15169888
- MARF1: ENCODE-proximal
- MAT2A: CollecTRI, DoRothEA, RegNetwork, TFactS, TRED, TRRUST; PMID 14530285
- MCL1: CollecTRI, DoRothEA, ExTRI, TRRUST; PMID 18223231, 18761050, 19303700, 24529193
- MGLL: ENCODE-distal
- MGMT: TRRUST; PMID 22675172
- MICA: CollecTRI, DoRothEA, RegNetwork, TRED, TRRUST; PMID 15494508
- MIDEAS: DoRothEA, ENCODE-proximal, ReMap
- MIF: CollecTRI, DoRothEA, KEGG, TRRUST; PMID 18710704
- MITD1: ENCODE-proximal
- MKNK2: DoRothEA, ENCODE-proximal, JASPAR, ReMap
- MLPH: ENCODE-distal
- MMP1: CollecTRI, DoRothEA, ExTRI, GEREDB, KEGG, TRRUST; PMID 11376631, 12483727, 16210649, 16278291, 16385502, 19055644, 9811054
- MMP10: ENCODE-distal
- MMP13: CollecTRI, DoRothEA, ExTRI, KEGG, RegNetwork, TRED, TRRUST; PMID 12734180, 19022820, 20579762
- MMP14 (matrix metallopeptidase 14): ARACNe-GTEx, CollecTRI, DoRothEA, TRRUST; PMID 19303700, 21627988
- MMP2: CollecTRI, DoRothEA, KEGG, TRRUST; PMID 17498959, 19303700, 20352621
- MMP3: CollecTRI, DoRothEA, DoRothEA-A, HTRI, HTRIdb, KEGG, RegNetwork, TRED, TRRUST; PMID 11376631, 19275880
- MMP9: CollecTRI, DoRothEA, DoRothEA-A, ExTRI, KEGG, ORegAnno, PAZAR, ReMap, RegNetwork, TRED, TRRUST; PMID 10359016, 11060311, 11376631, 12105194, 12193473, 14600595, 14755547, 15175338 and 29 more
- MOK: KEGG
- MRPL30: ENCODE-proximal
- MS4A1: ENCODE-distal, ENCODE-proximal
- MSC: ENCODE-proximal
- MTRNR2L1: ENCODE-proximal
- MUC17: CollecTRI, DoRothEA, TRRUST; PMID 16737958
- MUC2: CollecTRI, DoRothEA, TRRUST; PMID 12686724, 18176092
- MUC5AC: CollecTRI, DoRothEA, KEGG, TRRUST; PMID 19841186
- MUC5B: CollecTRI, DoRothEA, KEGG, TRRUST; PMID 20935193
- MUC6: CollecTRI, DoRothEA, TRRUST; PMID 15979574
- MYC: CollecTRI, DoRothEA, ExTRI, FANTOM4, GEREDB, NTNU.Curated, RegNetwork, TFactS, TRED, TRRUST; PMID 11114727, 12504005, 12783888, 12894581, 1515224, 17018379, 17673602, 17944672 and 8 more
- MYH14: ENCODE-distal
- MYL2: ENCODE-distal
- MYO1B (myosin IB): ENCODE-distal
- NAA25: KEGG
- NAMPT: CollecTRI, DoRothEA, TRRUST; PMID 16701870
- NAPSA: DoRothEA, ENCODE-distal, KEGG, ReMap
- NCAM1: CollecTRI, DoRothEA, TRRUST; PMID 19091137
- NCF2: ENCODE-proximal
- NCKAP1: KEGG
- NCOA3: ENCODE-distal
- NCOR1: CollecTRI, DoRothEA, TRRUST; PMID 17876798
- NCOR2: CollecTRI, DoRothEA, ReMap, TRRUST; PMID 17876798
- NDE1: ENCODE-proximal
- NECTIN4 (nectin cell adhesion molecule 4): ENCODE-distal
- NEK6: ARACNe-GTEx, DoRothEA, ENCODE-distal, ReMap
- NEK8: ENCODE-proximal
- NFKB1: CollecTRI, DoRothEA, ENCODE-proximal, ExTRI, FANTOM4, HTRI, HTRIdb, KEGG, ReMap, TRRUST; PMID 11066090, 12471036, 14570916, 16513841, 16778171, 1740105, 18467438, 19289835 and 7 more
- NFKB2: ARACNe-GTEx, CollecTRI, DoRothEA, ENCODE-proximal, ExTRI, JASPAR, KEGG; PMID 9056676
- NFKBIA: CollecTRI, DoRothEA, ENCODE-proximal, ExTRI, FANTOM4, IntAct, KEGG, RegNetwork, TRED, TRRUST; PMID 10454561, 11060311, 11744993, 12885753, 15499023, 17709515, 17876798, 7775482 and 1 more
- NFKBIB: ENCODE-proximal
- NFKBID: CollecTRI, ENCODE-proximal, ExTRI; PMID 15749903
- NFKBIE: ENCODE-proximal
- NFKBIZ: CollecTRI, DoRothEA, ENCODE-proximal, TRRUST; PMID 20220144
- NIBAN3: ENCODE-distal
- NIPAL4: ENCODE-distal
- NKG7: ENCODE-distal
- NLE1: ENCODE-proximal
- NLRP2: CollecTRI, DoRothEA, TRRUST; PMID 18056399
- NLRP3 (NLR family pyrin domain containing 3): KEGG
- NOD2: CollecTRI, DoRothEA, ExTRI, RegNetwork, TRED, TRRUST; PMID 12194982, 12671897
- NOLC1: ARACNe-GTEx, CollecTRI, DoRothEA, TRRUST; PMID 21266110
- NOS1: CollecTRI, DoRothEA, ExTRI, GOA, RegNetwork, TRED, TRRUST; PMID 17081374, 17250678, 23811396
- NOS2: CollecTRI, DoRothEA, ExTRI, KEGG, Pavlidis2021, RegNetwork, TFactS, TRED, TRRUST; PMID 10085153, 11036073, 11438703, 12595462, 15170030, 15350552, 16283237, 16318585 and 9 more
- NOS3: CollecTRI, DoRothEA, DoRothEA-A, ExTRI, HTRI, HTRIdb, KEGG, TRRUST; PMID 14570928, 17081374, 17644577, 18397880
- NOX4: CollecTRI, DoRothEA, TRRUST; PMID 20622120
- NOX5: CollecTRI, DoRothEA, TRRUST; PMID 22348975
- NPNT: ENCODE-distal
- NPPB: CollecTRI, DoRothEA, HOCOMOCO, SIGNOR, TRRUST; PMID 15837525
- NQO1: CollecTRI, DoRothEA, DoRothEA-A, HTRI, HTRIdb, RegNetwork, TRED; PMID 9058597
- NRF1: CollecTRI, DoRothEA, TRRUST; PMID 20587593
- NUCLEOLIN: ENCODE-distal
- OFD1: ENCODE-distal
- OLFM4: CollecTRI, DoRothEA, TRRUST; PMID 18764868
- OLR1: CollecTRI, DoRothEA, HOCOMOCO, KEGG, TRRUST; PMID 15001526
- OPRM1: CollecTRI, DoRothEA, TRRUST; PMID 18523482
- OPTN (optineurin): CollecTRI, DoRothEA, ENCODE-distal, TRRUST; PMID 19340308
- OSGEPL1: KEGG
- P2RY10: ENCODE-distal
- P2RY11: ENCODE-distal
- P2RY2: ENCODE-distal
- PADI1 (peptidyl arginine deiminase 1): CollecTRI, DoRothEA, HTRI, HTRIdb; PMID 20596086
- PALLD: ENCODE-distal
- PARD6B: ENCODE-distal
- PARP14: ENCODE-distal
- PCYT2: CollecTRI, DoRothEA, TRRUST; PMID 18583706
- PDE7A (phosphodiesterase 7A): CollecTRI, DoRothEA, RegNetwork, TRED, TRRUST; PMID 12737631
- PDK4: CollecTRI, DoRothEA, TRRUST; PMID 21625432
- PERP: ENCODE-distal
- PFN1: ENCODE-proximal
- PGCKA1: ENCODE-distal
- PGK1: ENCODE-distal
- PGLYRP2: CollecTRI, DoRothEA, TRRUST; PMID 16714290
- PIGR: CollecTRI, DoRothEA, DoRothEA-A, HTRI, HTRIdb, RegNetwork, TRED, TRRUST; PMID 10803841, 11714807
- PIK3CD: ENCODE-proximal
- PIK3CD-AS1: ENCODE-proximal
- PKM: ARACNe-GTEx, DoRothEA, ENCODE-proximal, ReMap
- PKP1: ENCODE-distal
- PLA1A: ENCODE-distal
- PLA2G2A: CollecTRI, DoRothEA, TRRUST; PMID 11899260
- PLAU: ARACNe-GTEx, CollecTRI, DoRothEA, KEGG, RegNetwork, TFactS, TRED, TRRUST; PMID 11689575, 17407600, 20352621
- PLAUR: ARACNe-GTEx, CollecTRI, DoRothEA, DoRothEA-A, PAZAR, RegNetwork, TRED, TRRUST; PMID 10824110, 12244126, 19020743
- PLCG2: ENCODE-distal
- PLEK: ENCODE-distal
- PLEKHS1: ENCODE-distal
- PLIN1: CollecTRI, DoRothEA, TRRUST; PMID 17272828
- PMF1: ENCODE-proximal
- POC1B: ENCODE-distal
- POU2F2 (POU class 2 homeobox 2): CollecTRI, DoRothEA, ENCODE-distal, TRRUST; PMID 9360945
- PPIG: CollecTRI, DoRothEA, TRRUST; PMID 19928584
- PRMT1: ENCODE-distal
- PRNP: ENCODE-distal
- PROX1 (prospero homeobox 1): CollecTRI, DoRothEA, TRRUST; PMID 19901262
- PRR15L: ENCODE-distal
- PSMB10: CollecTRI, DoRothEA, TRRUST; PMID 18694960
- PSMB8 (proteasome 20S subunit beta 8): ENCODE-proximal
- PSMB9: CollecTRI, DoRothEA, ENCODE-distal, ENCODE-proximal, TRRUST; PMID 18694960
- PTAFR (platelet activating factor receptor): CollecTRI, DoRothEA, RegNetwork, TRED, TRRUST; PMID 11502209
- PTEN: CollecTRI, DoRothEA, TRRUST; PMID 17334236, 19940030
- PTGDS: CollecTRI, DoRothEA, TRRUST; PMID 19094210
- PTGER4: ARACNe-GTEx, CollecTRI, DoRothEA, TRRUST; PMID 23300802
- PTGES: CollecTRI, DoRothEA, TRRUST; PMID 17928629
- PTGFR (prostaglandin F receptor): CollecTRI, DoRothEA, TRRUST; PMID 16855208
- PTGS1: CollecTRI, DoRothEA, RegNetwork, TRED, TRRUST; PMID 19570036
- PTGS2: CollecTRI, DoRothEA, ExTRI, KEGG, NTNU.Curated, RegNetwork, TFactS, TRED, TRRUST; PMID 10827178, 11082190, 12067569, 12349897, 12466023, 12471036, 12622742, 12871860 and 25 more
- PTHLH (parathyroid hormone like hormone): CollecTRI, DoRothEA, ENCODE-distal, ExTRI, NTNU.Curated, RegNetwork, TRED, TRRUST; PMID 17554373
- PTMA: ENCODE-proximal
- PTPN13: CollecTRI, DoRothEA, KEGG, RegNetwork, TRED, TRRUST; PMID 11696979, 16306044
- PTPN6: CollecTRI, DoRothEA, ENCODE-proximal, TRRUST; PMID 18948549
- PYGL: ENCODE-distal
- RAPGEFL1: ENCODE-distal
- RARA: DoRothEA, ENCODE-proximal, JASPAR, ReMap
- RASAL3: ENCODE-distal
- RASSF2: ENCODE-proximal
- RCL1: ENCODE-distal
- RDX: ENCODE-distal
- RECQL5: ENCODE-distal
- REL: DoRothEA, ENCODE-proximal, RegNetwork, TRED
- REPS2: CollecTRI, DoRothEA, TRRUST; PMID 15184881
- RFFL: ENCODE-proximal
- RFTN1: DoRothEA, ENCODE-proximal, HOCOMOCO, ReMap
- RFX5: ENCODE-proximal
- RGS4: CollecTRI, DoRothEA, TRRUST; PMID 18260825
- RHEX: ENCODE-proximal
- RHOH: ENCODE-distal, ENCODE-proximal
- RIPK2: ARACNe-GTEx, CollecTRI, DoRothEA, RegNetwork, TRED, TRRUST; PMID 19693652
- RPL23A: ENCODE-proximal
- RRM2B: CollecTRI, DoRothEA, RegNetwork, TRED, TRRUST; PMID 11978967
- RSPH1: ENCODE-distal
- RUBCNL: ENCODE-distal
- RUNX3: ENCODE-distal, ENCODE-proximal
- S100A14: KEGG
- S100A6: CollecTRI, DoRothEA, TRRUST; PMID 12859951
- S100A7A: KEGG
- SAA1: CollecTRI, DoRothEA, TFactS, TRRUST; PMID 23391827
- SART3: ENCODE-proximal
- SBSN: ENCODE-distal
- SCEL: ENCODE-distal
- SDC1 (syndecan 1): CollecTRI, DoRothEA, TRRUST; PMID 16132527
- SDR42E1: ENCODE-distal
- SELE: CollecTRI, DoRothEA, DoRothEA-A, ExTRI, HTRI, HTRIdb, KEGG, RegNetwork, TFactS, TRED, TRRD, TRRUST; PMID 10946302, 12408953, 12885753, 19422386, 7520524, 8867672, 8878392
- SELPLG: ENCODE-proximal
- SEMA3E: ENCODE-distal
- SERPINA3: CollecTRI, DoRothEA, DoRothEA-A, NFIRegulomeDB, PAZAR, RegNetwork, TRED, TRRUST; PMID 11027208
- SERPINB1: ARACNe-GTEx, CollecTRI, DoRothEA, TRRUST; PMID 10861849
- SERPINB10 (serpin family B member 10): ENCODE-distal
- SERPINB13: ENCODE-distal
- SERPINB2: CollecTRI, ENCODE-distal, ExTRI; PMID 19074642
- SERPINB3: ENCODE-distal
- SERPINB5: ENCODE-distal
- SERPINB7: ENCODE-distal
- SERPINE1: CollecTRI, DoRothEA, KEGG, TRRUST; PMID 11757833, 12675842, 15631825
- SERPINE2: ENCODE-distal
- SETD2: KEGG
- SFTPA1: CollecTRI, DoRothEA, TRRUST; PMID 12040027
- SGPP2: ENCODE-proximal
- SH2B3: DoRothEA, ENCODE-proximal, ReMap
- SHH: ENCODE-distal
- SIRT2 (sirtuin 2): ENCODE-proximal
- SKAP1 (src kinase associated phosphoprotein 1): ENCODE-distal
- SLC13A3: ENCODE-distal
- SLC16A14: ENCODE-distal
- SLC25A27 (solute carrier family 25 member 27): CollecTRI, DoRothEA, TRRUST; PMID 20385226
- SLC2A5: ENCODE-distal
- SLC35B2 (solute carrier family 35 member B2): ENCODE-proximal
- SLC35D4: ENCODE-distal
- SLC45A2: ENCODE-distal
- SLC9A2: CollecTRI, DoRothEA, TRRUST; PMID 11254504
- SLC9A8: ENCODE-proximal
- SMAGP: ENCODE-distal
- SMARCE1: ENCODE-distal
- SMG9: ENCODE-proximal
- SNAI1: CollecTRI, DoRothEA, TRRUST; PMID 17665043, 18477483, 19538137
- SOCS3: CollecTRI, DoRothEA, KEGG, TRRUST; PMID 23335796
- SOD2: ARACNe-GTEx, CollecTRI, DoRothEA, ExTRI, TFactS, TRRUST; PMID 11880364, 14515147, 15330761, 17085785, 17652337, 18779124, 19507253, 24068327
- SORL1: DoRothEA, ENCODE-proximal, ReMap
- SP140: ENCODE-distal
- SPIB: ENCODE-distal
- SPN: ENCODE-distal
- SQSTM1: ARACNe-GTEx, CollecTRI, DoRothEA, ReMap, TRRUST; PMID 9762895
- SRCAP: ENCODE-distal
- ST14: ENCODE-distal
- ST3GAL1: DoRothEA, ENCODE-distal, ReMap
- ST6GALNAC2: ENCODE-distal
- STARD13: ENCODE-distal
- STAT1 (signal transducer and activator of transcription 1): ENCODE-proximal
- STAT4: CollecTRI, DoRothEA, TRRUST; PMID 17046972
- STK39: CollecTRI, DoRothEA, TRRUST; PMID 18787102
- SULF2: ENCODE-distal
- SULT2B1: ENCODE-distal
- TAC1: CollecTRI, PAZAR, TFactS; PMID 17277111, 17709376
- TANK: ARACNe-GTEx, CollecTRI, DoRothEA, ENCODE-proximal, ExTRI, ReMap; PMID 21138416
- TAP1 (transporter 1, ATP binding cassette subfamily B member): ARACNe-GTEx, CollecTRI, DoRothEA, ENCODE-proximal, TRRUST; PMID 18694960
- TAP2 (transporter 2, ATP binding cassette subfamily B member): CollecTRI, DoRothEA, TRRUST; PMID 18694960
- TAPBP: CollecTRI, DoRothEA, ENCODE-proximal, TRRUST; PMID 18694960
- TAPBPL (TAP binding protein like): ENCODE-proximal
- TBC1D2: ENCODE-distal
- TBP (TATA-box binding protein): CollecTRI, DoRothEA, TRRUST; PMID 9023117
- TBX21: CollecTRI, DoRothEA, ENCODE-distal, KEGG, TRRUST; PMID 17407192
- TDRD1: ENCODE-distal
- TERF1: KEGG
- TERT: CollecTRI, DoRothEA, TRRUST; PMID 18541630
- TF: CollecTRI, DoRothEA, KEGG, TRRUST; PMID 12744731, 22119392
- TFF1: CollecTRI, DoRothEA, TRRUST; PMID 17565651
- TFF3: CollecTRI, DoRothEA, RegNetwork, TRED, TRRUST; PMID 12297725, 12912861
- TFPI2: CollecTRI, DoRothEA, ENCODE-distal, RegNetwork, TFactS, TRED, TRRUST; PMID 12757776
- TGFB1: CollecTRI, DoRothEA, ExTRI, KEGG, NTNU.Curated, TRRUST; PMID 15051419, 16365456
- TGIF1 (TGFB induced factor homeobox 1): KEGG
- THBD: CollecTRI, DoRothEA, KEGG, RegNetwork, SIGNOR, TRED, TRRUST; PMID 17211835, 22406829
- TIFA: ARACNe-GTEx, DoRothEA, ENCODE-proximal, KEGG
- TIMP1: CollecTRI, DoRothEA, RegNetwork, TRED, TRRUST; PMID 11426939, 14600595
- TINAGL1 (tubulointerstitial nephritis antigen like 1): ENCODE-distal
- TLCD1: ENCODE-proximal
- TLR1 (toll like receptor 1): ENCODE-distal
- TLR10: ENCODE-distal
- TLR2: CollecTRI, DoRothEA, RegNetwork, TRED, TRRUST; PMID 12686724, 19779021
- TLR3: CollecTRI, DoRothEA, TRRUST; PMID 16423052, 20658750
- TLR6: ENCODE-distal
- TLR7: CollecTRI, DoRothEA, ENCODE-distal, TRRUST; PMID 16423052, 20658750
- TLR9: CollecTRI, DoRothEA, TRRUST; PMID 25194054
- TMEM119: ENCODE-distal
- TMEM154 (transmembrane protein 154): ENCODE-distal
- TMEM40: ENCODE-distal
- TMEM69: ENCODE-proximal
- TNC: CollecTRI, DoRothEA, RegNetwork, TRED, TRRUST; PMID 20723226
- TNF: ARACNe-GTEx, CollecTRI, CytReg, DoRothEA, ENCODE-proximal, ExTRI, KEGG, RegNetwork, TFactS, TRED, TRRUST; PMID 10079106, 10201927, 10485496, 10551799, 10553096, 10748079, 10754326, 10837498 and 66 more
- TNFAIP3: ARACNe-GTEx, CollecTRI, DoRothEA, ENCODE-proximal, FANTOM4, KEGG, TRRUST; PMID 10807933, 11880364, 19343319
- TNFRSF10A (TNF receptor superfamily member 10a): ARACNe-GTEx, CollecTRI, DoRothEA, RegNetwork, TRED, TRRUST; PMID 21243522
- TNFRSF10B (TNF receptor superfamily member 10b): CollecTRI, DoRothEA, RegNetwork, TRED, TRRUST; PMID 18523266, 18599488, 19351839
- TNFRSF13B: ENCODE-proximal
- TNFRSF13C: CollecTRI, DoRothEA, ENCODE-distal, TRRUST; PMID 20025535
- TNFRSF17: ENCODE-distal
- TNFRSF9: CollecTRI, DoRothEA, TRRUST; PMID 12706838
- TNFSF10: CollecTRI, CytReg, DoRothEA, RegNetwork, TRED, TRRUST; PMID 11544302, 20542572, 21243522
- TNFSF13B: CollecTRI, CytReg, DoRothEA, TRRUST; PMID 16497967
- TNFSF14: CollecTRI, DoRothEA, HOCOMOCO, TRRUST; PMID 21243522
- TNIP1: DoRothEA, ENCODE-proximal, JASPAR, ReMap
- TNIP3: CollecTRI, DoRothEA, ReMap, TRRUST; PMID 18081698
- TNS4: ENCODE-distal
- TP53: ARACNe-GTEx, CollecTRI, DoRothEA, DoRothEA-A, ENCODE-proximal, ExTRI, FANTOM4, NFIRegulomeDB, NTNU.Curated, PAZAR, RegNetwork, TFactS, TRED, TRRUST; PMID 10348347, 11032029, 12145335, 20097177, 8051093
- TP53AIP1 (tumor protein p53 regulated apoptosis inducing protein 1): ENCODE-distal
- TP63: ENCODE-distal
- TRAF1: CollecTRI, DoRothEA, ENCODE-proximal, KEGG, ReMap, RegNetwork, SIGNOR, TFactS, TRED, TRRD, TRRUST; PMID 10823821, 11297551, 14991743, 17018379, 17673602, 19343319, 9733516, 9733827
- TRAF2 (TNF receptor associated factor 2): CollecTRI, DoRothEA, ExTRI, KEGG, RegNetwork, TRED, TRRUST; PMID 15041463, 15723831, 18990758, 19392652
- TRAF3: ARACNe-GTEx, DoRothEA, ENCODE-distal, ENCODE-proximal, KEGG
- TRAF4: ENCODE-proximal
- TRAPPC2L: ENCODE-distal
- TRIM21: ARACNe-GTEx, CollecTRI, DoRothEA, TRRUST; PMID 23391827
- TRIM37: ENCODE-distal
- TRIM69: ENCODE-distal
- TRPC1: CollecTRI, DoRothEA, TRRUST; PMID 16709572
- TSLP: CollecTRI, DoRothEA, TRRUST; PMID 22270071
- TSPO (translocator protein): ENCODE-distal
- TSPOAP1: ENCODE-proximal
- TUBGCP2 (tubulin gamma complex component 2): KEGG
- TYK2: ENCODE-proximal
- TYW3: ENCODE-proximal
- UNC45B: ENCODE-proximal
- UPK1B: ENCODE-distal
- UPK2: ENCODE-distal
- UPP1: CollecTRI, DoRothEA, TRRUST; PMID 20544543
- VCAM1: CollecTRI, DoRothEA, DoRothEA-A, ExTRI, HTRI, HTRIdb, KEGG, NTNU.Curated, RegNetwork, TFactS, TRED, TRRD, TRRUST; PMID 10329958, 10496926, 10553096, 10833420, 10946302, 11359843, 16249517, 16271621 and 9 more
- VEGFA: CollecTRI, DoRothEA, KEGG, ReMap, RegNetwork, TRED, TRRUST; PMID 12160329, 15517885, 15856023, 16684540, 17407600, 17673602, 18056465, 18184402 and 2 more
- VEGFD: CollecTRI, DoRothEA, KEGG, TRRUST; PMID 18941249
- VIM: CollecTRI, DoRothEA, DoRothEA-A, KEGG, PAZAR, RegNetwork, TFactS, TRED, TRRD; PMID 8420985
- VWF: CollecTRI, DoRothEA, DoRothEA-A, HTRI, HTRIdb, RegNetwork, TRED, TRRUST; PMID 10361125, 10848823
- WDR74: ENCODE-proximal
- WNT7A: ENCODE-distal
- WRAP53: ENCODE-proximal
- WT1: CollecTRI, DoRothEA, ExTRI, RegNetwork, TRED, TRRUST; PMID 11243407, 9572484
- WWOX: ENCODE-distal
- XG: ENCODE-distal
- XIAP: CollecTRI, DoRothEA, KEGG, TRRUST; PMID 14739605, 15041463, 15756023, 16157589, 16453001, 18223231, 18566231, 18761050 and 1 more
- YAP1: ENCODE-distal
- YY1: CollecTRI, DoRothEA, ExTRI, NTNU.Curated, TFactS, TRRUST; PMID 16784892, 17438126
- ZBTB25: ENCODE-proximal
- ZBTB32: ENCODE-distal
- ZC3H7A: ENCODE-distal
- ZCCHC7: ENCODE-distal
- ZFP36L1: DoRothEA, ENCODE-proximal, ReMap
- ZNF365: ENCODE-distal
- ZPBP2: ENCODE-proximal
